# MLL-HCF complex

Organism: Homo sapiens
Source: CORUM
Purification: anti bait coimmunoprecipitation; ion exchange chromatography
Reference: PMID 15199122

This complex links the menin tumor suppressor protein to the MLL histone methyltransferase machinery.

Subunits (7):
- ASH2L (ASH2 like, histone lysine methyltransferase complex subunit): Set1/Ash2 histone methyltransferase complex subunit ASH2
- HCFC1 (host cell factor C1): Host cell factor 1
- KMT2A (lysine methyltransferase 2A): Histone-lysine N-methyltransferase 2A
- MEN1 (menin 1): Menin
- RBBP5 (RB binding protein 5, histone lysine methyltransferase complex subunit): Retinoblastoma-binding protein 5
- SERPIND1 (serpin family D member 1): Heparin cofactor 2
- WDR5 (WD repeat domain 5): WD repeat-containing protein 5

Functions: nucleus; DNA topological change; regulation of DNA-templated transcription; protein methylation; regulation of gene expression; chromosome organization; genomic imprinting
